Gnb1 (MGI:MGI:95781)
GO-CAM causal activity model. Organism: Mus musculus.

Annotated activities:
- Gnb1 has alkylglycerophosphoethanolamine phosphodiesterase activity [PMID 21812758]
- Gnb1 acts causally upstream of or within cell population proliferation [PMID 14712229]
- Gnb1 acts causally upstream of or within G protein-coupled receptor signaling pathway [PMID 14712229, PMID 1543505]
- Gnb1 acts causally upstream of or within phospholipase C-activating G protein-coupled receptor signaling pathway [PMID 10570481]
- Gnb1 acts causally upstream of or within retina development in camera-type eye [PMID 21052544]
- Gnb1 acts causally upstream of or within cellular response to hypoxia [PMID 19723622]
- Gnb1 acts causally upstream of or within cardiac muscle cell apoptotic process [PMID 19723622]
- Gnb1 acts causally upstream of or within sensory perception of taste [PMID 10570481]
- Gnb1 acts causally upstream of or within phototransduction, visible light [PMID 2328987]
- Gnb1 has protein-containing complex binding [PMID 23209302]
- Gnb1 has spectrin binding [PMID 23704327]
Other statements:
- Gnb1 (located in photoreceptor outer segment) [PMID 18367617]
- Gnb1 (part of heterotrimeric G-protein complex) [PMID 10570481]
- Gnb1 (part of heterotrimeric G-protein complex) [PMID 1543505]
- Gnb1 (part of heterotrimeric G-protein complex) [PMID 21812758]